Schematic model of NMDAR-mediated signaling in GBM cells
NMDA Receptor Signaling Mediates cFos Expression via Top2β-Induced DSBs in Glioblastoma Cells. Henrik Lutz, et al. Cancers (Basel). 2019 Mar;11(3):306. PMC6468437, F5

Schematic model of NMDAR-mediated signaling in GBM cells. GBM cells secrete Glu via the Glu/Cyss co-transporter system Xc−. Glu activates NMDARs, which mediate Ca2+ influx into the cell. The increased Ca2+ concentration leads to the activation of the cAMP-responsive element binding transcription factor (CREB) at the enhancer/promoter region of the early response genes (cFos), probably via the phosphorylation of Ser133 by Ca2+/calmodulin-dependent protein kinases (CaMK) or the MEK-MAPK pathway. Top2β is enriched at CREB binding sites [] and activated by Ca2+ (or via an unknown signaling pathway, or both) indicating an overlap of Top2β activity with CREB-mediated gene regulation. Upon activation, Top2β induces a DSB in the promoter region of the cFos gene, reducing the topological constraints of the DNA, which allows the pausing of Pol II to start transcription. Finally, the expression of cFos improves the survival and radio resistance of GBM cells.
